Molybdopterin biosynthesis in Shigella flexneri

Class: Cofactor biosynthesis

Member: GTP 3',8-cyclase, gene moaA (SF0731), UniProt Q83S40, EC 4.1.99.22
  GTP + AH2 + S-adenosyl-L-methionine = (8S)-3',8-cyclo-7,8-dihydroguanosine 5'-triphosphate + 5'-deoxyadenosine + L-methionine + A + H(+) [RHEA:49576]
  Cofactors: [4Fe-4S] cluster
  Evidence for the pathway: by sequence model
Member: Cyclic pyranopterin monophosphate synthase, gene moaC (SF0733), UniProt P0A741, EC 4.6.1.17
  (8S)-3',8-cyclo-7,8-dihydroguanosine 5'-triphosphate = cyclic pyranopterin phosphate + diphosphate [RHEA:49580]
  Evidence for the pathway: by sequence model
Member: Molybdopterin adenylyltransferase, gene mog (SF0010), UniProt P0AF05, EC 2.7.7.75
  molybdopterin + ATP + H(+) = adenylyl-molybdopterin + diphosphate [RHEA:31331]
  Function: Catalyzes the adenylation of molybdopterin as part of the biosynthesis of the molybdenum-cofactor.
